Possible Caenorhabditis elegans genes, matched automatically to the figure's text: egl-20, lin-44, lin-17, mig-5, gsk-3, pry-1, lin-23, bar-1, pop-1
Possible Homo sapiens genes, matched automatically to the figure's text: APC, CTNNB1, POP1

Caption: Because lin-17 mutants have both underextension and overextension defects, we propose that LIN-17/Fz can activate both a canonical pathway that attracts axons (or prevents axon termination) (left) and a yet uncharacterized pathway that repels axons (or triggers axon termination) (right). The existence of this additional pathway and its interaction with the canonical pathway are supported by the analysis of lin-17; bar-1 double mutants (see ). According to this model and consistent with our data, both the activation of the uncharacterized pathway and the inhibition of the canonical pathway by LIN-44/Wnt are required for the axons to stop in their correct position.
Paper: A β-Catenin-Dependent Wnt Pathway Mediates Anteroposterior Axon Guidance in C. elegans Motor Neurons. Géraldine S. Maro, et al. PLoS One. 2009;4(3):e4690. PMC2649571, F7
Pathway figure: Beta-Catenin-Dependent Wnt Pathway Mediates Anteroposterior Axon Guidance in Motor Neurons
